Pathway figure: Identified and potential key players involved in the regulation of translation in the axonal compartment and nociceptor plasticity
Paper: Translating nociceptor sensitivity: the role of axonal protein synthesis in nociceptor physiology. Theodore J. Price, et al. Eur J Neurosci. ;29(12):2253-2263. PMC2914561, F3

Caption: Identified and potential key players involved in the regulation of translation in the axonal compartment and nociceptor plasticity. The available evidence suggests that mTOR activity is critical for maintaining the sensitivity of a subset of nociceptive neurons and that mTOR is also an important mediator of chemically-mediated nociceptor plasticity. Rapamycin, a specific inhibitor of mTOR activity, is a powerful tool for regulating protein synthesis of TOP mRNAs. Furthermore, findings from studies in FMRP-KO mice suggest that FMRP is crucial for mediating activity-dependent synthesis of new proteins that promote the hypersensitivity of nociceptors in response to mGluR1/5 agonists, chemically mediated pain (formalin) and perhaps after nerve injury. Although ERK and/or p38 activity have been positively linked to plasticity after inflammation or nerve injury, its role in regulating translation in the axonal compartment has not yet been explored. However, the availability of a specific MNK1 inhibitor, CGP57380, has been shown to reduce the interaction between eIF4E and eIF4G, making the ERK–p38–MNK1 pathway an attractive target to explore. We propose that gaining a better understanding of how algogens and/or nerve injury modulate the expression of new proteins via these signaling pathways will lead to the discovery of new targets for the control of chronic pain directly at its source either via inhibition of these pathways (e.g. mTOR or ERK) or identification of proteins locally synthesized which may be targets for therapeutic intervention.
